herbimycin
Oryctolagus cuniculus, Comparative Toxicogenomics Database, MeSH C020754

Interactions in context:
- herbimycin inhibits the reaction [PRL protein results in increased expression of CSN1S1 mRNA] (PMID 7648427)
